Organism: Toxoplasma gondii

Sub-pathway: (S)-lactate from pyruvate
Step 1 of 1: L-lactate dehydrogenase, UniProt Q27797, EC 1.1.1.27
  (S)-lactate + NAD(+) = pyruvate + NADH + H(+) [RHEA:23444]

Pathway: pyruvate fermentation to lactate (fermentation) in Toxoplasma gondii.
